Organism: Homo sapiens
Assembly: Heteroheptamer

Components:
1. tRNA precursor (CHEBI:10668), 1 copy
2. magnesium(2+) (CHEBI:18420)
3. TRMT10C (tRNA methyltransferase 10 homolog C, UniProt Q7L0Y3), 2 copies
4. TRNT1 (CCA tRNA nucleotidyltransferase 1, mitochondrial, UniProt Q96Q11)
5. HSD17B10 (3-hydroxyacyl-CoA dehydrogenase type-2, UniProt Q99714), 4 copies

EC: 2.7.7.72
Rhea reactions: RHEA:14433
PDB structures: 8CBM, 8CBO
EMDB maps: EMD-16547
Evidence: physical interaction evidence used in manual assertion (ECO:0000353); emdb:EMD-16545
References: PMID 39516281, PMID 21593607, PMID 38824131

Complex: Mitochondrial CCA tRNA nucleotidyltransferase 1 complex
Complex Portal accession: CPX-26028

Responsible for the the addition of a CCA triplet at the 3'-end of mitochondrial tRNA which is required for aminoacylation.and tRNA maturation. This immediately follows tRNA 5′- and 3'-processing by the RNase P (CPX-6155) and RNase Z (CPX-2240) complexes respectively. The 3′-CCA is an RNase Z antideterminant, which is recognized and not removed by ELAC2 to avoid futile cycling of the tRNAs between this complex and RNase Z.

Properties: HSD17B10 forms a rectangular, symmetric tetramer. The C-terminal methyltransferase domain of TRMT10C binds on top of the HSD17B10 tetramer, with its active site facing sideways, with each monomer potentially binding to the HSD17B10 tetramer at a 180 degree angle. The sub-complex forms a shape-complementary platform for the canonical L-shape of tRNA. The positively charged surface of TRNT1 binds the acceptor- and T-arms of the tRNA.

Gene Ontology: tRNA 3'-terminal CCA addition (GO:0001680); CCA tRNA nucleotidyltransferase activity (GO:0004810); catalytic complex (GO:1902494); mitochondrion (GO:0005739)